KLC4 (Homo sapiens): relations recorded in PhosphoSitePlus

KLC4 has its phosphorylation controlled by PRKAA2 [PMID 18212344, 18220336, 18452278, 18669648, 19276368, 19351860 and 45 more].